# Cryl1, crystallin, lambda 1 (Rattus norvegicus)

Lipid-related gene in the LIPID MAPS Proteome Database (LMP013050). Gene ID 290277. UniProt Q811X6.

Alternate names: lambda-crystallin homolog; gul3DH; crystallin, lamda 1; L-gulonate 3-dehydrogenase;
Map Location: 15p12
EC Number: 1.1.1.45
Summary: human homolog is a putative enzyme-crystallin that is downregulated in cancer tissues [RGD, Feb 2006]
Catalytic Activity: L-gulonate + NAD(+) = 3-dehydro-L-gulonate + NADH.
Similarity: Belongs to the 3-hydroxyacyl-CoA dehydrogenase family
Subcellular Location: Cytoplasm .
Subunit: Homodimer
KEGG pathways: Glucuronate pathway (uronate pathway); Metabolic pathways; Pentose and glucuronate interconversions
GO function: 3-hydroxyacyl-CoA dehydrogenase activity (IEA); L-gulonate 3-dehydrogenase activity (ISS); NAD+ binding (ISS)
GO process: fatty acid metabolic process (IEA)
GO component: cytosol (ISS); extracellular vesicular exosome (IEA)
Domains: 3-hydroxyacyl-CoA dehydrogenase; 3-hydroxyacyl-CoA dehydrogenase, C-terminal; 3-hydroxyacyl-CoA dehydrogenase, NAD binding; 3-hydroxyacyl-CoA dehydrogenase, conserved site; 6-phosphogluconate dehydrogenase, C-terminal-like; Dehydrogenase, multihelical; NAD(P)-binding domain